Fatty acid metabolism (PW000796, ec00071)

Organism: Escherichia coli K-12 MG1655
Source: ECMDB

Reactions of these enzymes among the pathway's metabolites
1. NAD + Hydrogen ion <=> NADH (R05875); enzyme: 3-phenylpropionate/cinnamic acid dioxygenase ferredoxin--NAD(+) reductase component (hcaD)
2. 3-Oxodecanoyl-CoA + Coenzyme A => Acetyl-CoA + Lauroyl-CoA; enzyme: 3-ketoacyl-CoA thiolase (fadA), 3-ketoacyl-CoA thiolase_ (fadI)
3. 2 Acetyl-CoA <=> Acetoacetyl-CoA + Coenzyme A (R00238; PMID 21988831); enzyme: 3-ketoacyl-CoA thiolase (fadA), 3-ketoacyl-CoA thiolase_ (fadI), Acetyl-CoA acetyltransferase (atoB), Probable acetyl-CoA acetyltransferase (yqeF)
4. Acetoacetyl-CoA + Coenzyme A => 2 Acetyl-CoA; enzyme: 3-ketoacyl-CoA thiolase (fadA), 3-ketoacyl-CoA thiolase_ (fadI)
5. Acetoacetyl-CoA => Coenzyme A + Acetyl-CoA; enzyme: Acetyl-CoA acetyltransferase (atoB)
6. Lauroyl-CoA => (2E)-Dodecenoyl-CoA; enzyme: Fatty acid oxidation complex subunit alpha_ (fadJ)
7. 3-Oxodecanoyl-CoA + Coenzyme A => Acetyl-CoA + Octanoyl-CoA; enzyme: 3-ketoacyl-CoA thiolase (fadA), 3-ketoacyl-CoA thiolase_ (fadI)
8. 3-Oxohexanoyl-CoA + Coenzyme A => Acetyl-CoA + Octanoyl-CoA; enzyme: 3-ketoacyl-CoA thiolase (fadA), 3-ketoacyl-CoA thiolase_ (fadI)
9. 3-Oxooctanoyl-CoA + Coenzyme A => Acetyl-CoA + Hexanoyl-CoA; enzyme: 3-ketoacyl-CoA thiolase (fadA), 3-ketoacyl-CoA thiolase_ (fadI)
10. 3-Oxotetradecanoyl-CoA + Coenzyme A => Acetyl-CoA + Palmityl-CoA; enzyme: 3-ketoacyl-CoA thiolase (fadA), 3-ketoacyl-CoA thiolase_ (fadI)
11. 3-Oxotetradecanoyl-CoA + Coenzyme A => Acetyl-CoA + Lauroyl-CoA; enzyme: 3-ketoacyl-CoA thiolase (fadA), 3-ketoacyl-CoA thiolase_ (fadI)
12. 3-Oxooctanoyl-CoA + Coenzyme A => Acetyl-CoA + Decanoyl-CoA (n-C10:0CoA) + Decanoyl-CoA (N-C10:0CoA); enzyme: 3-ketoacyl-CoA thiolase (fadA), 3-ketoacyl-CoA thiolase_ (fadI)
13. 2-(1,2-Epoxy-1,2-dihydrophenyl)acetyl-CoA => 2-Oxepin-2(3H)-ylideneacetyl-CoA; enzyme: Probable enoyl-CoA hydratase paaF (paaF), Probable enoyl-CoA hydratase paaG (paaG)
14. 3-Hydroxybutyryl-CoA <=> Crotonoyl-CoA + Water (PMID 21988831); enzyme: Fatty acid oxidation complex subunit alpha (fadB), Fatty acid oxidation complex subunit alpha_ (fadJ)
15. Crotonoyl-CoA => Water + 3-Hydroxybutyryl-CoA; enzyme: Probable enoyl-CoA hydratase paaF (paaF)
16. 3-Hydroxybutyryl-CoA => Crotonoyl-CoA; enzyme: Fatty acid oxidation complex subunit alpha_ (fadJ)
17. 3-Hydroxybutyryl-CoA + NAD => NADH + Hydrogen ion + Acetoacetyl-CoA; enzyme: Probable enoyl-CoA hydratase paaF (paaF)
18. (S)-Hydroxyoctanoyl-CoA => (2E)-Octenoyl-CoA; enzyme: Fatty acid oxidation complex subunit alpha_ (fadJ)
19. (2E)-Octenoyl-CoA => Water + (S)-Hydroxyoctanoyl-CoA; enzyme: Probable enoyl-CoA hydratase paaF (paaF)

Proteins
(3R)-hydroxymyristoyl-[acyl-carrier-protein] dehydratase (fabZ, b0180, P0A6Q6); 3-hydroxydecanoyl-[acyl-carrier-protein] dehydratase (fabA, b0954, P0A6Q3); 3-ketoacyl-CoA thiolase (fadA, b3845, P21151); 3-ketoacyl-CoA thiolase_ (fadI, b2342, P76503); 3-oxoacyl-[acyl-carrier-protein] reductase (fabG, b1093, P0AEK2); 3-oxoacyl-[acyl-carrier-protein] synthase 1 (fabB, b2323, P0A953); 3-oxoacyl-[acyl-carrier-protein] synthase 2 (fabF, b1095, P0AAI5); 3-phenylpropionate/cinnamic acid dioxygenase ferredoxin--NAD(+) reductase component (hcaD, b2542, P77650); Acetyl-CoA acetyltransferase (atoB, b2224, P76461); Acyl-CoA thioesterase I (tesA, b0494, P0ADA1); Acyl-coenzyme A dehydrogenase (fadE, b0221, Q47146); Alcohol dehydrogenase, propanol-preferring (adhP, b1478, P39451); Aldehyde-alcohol dehydrogenase (adhE, b1241, P0A9Q7); Bifunctional protein aas (aas, b2836, P31119); Enoyl-[acyl-carrier-protein] reductase [NADH] (fabI, b1288, P0AEK4); Fatty acid oxidation complex subunit alpha (fadB, b3846, P21177); Fatty acid oxidation complex subunit alpha_ (fadJ, b2341, P77399); Long-chain-fatty-acid--CoA ligase (fadD, b1805, P69451); Probable acetyl-CoA acetyltransferase (yqeF, b2844, Q46939); Probable enoyl-CoA hydratase paaF (paaF, b1393, P76082); Probable enoyl-CoA hydratase paaG (paaG, b1394, P77467); predicted Fe-containing alcohol dehydrogenase, Pfam00465 family (yiaY, b3589, P37686)

Metabolites
(2E)-Decenoyl-CoA; (2E)-Dodecenoyl-CoA; (2E)-Hexadecenoyl-CoA; (2E)-Octenoyl-CoA; (2E)-Tetradecenoyl-CoA; (S)-3-Hydroxydodecanoyl-CoA; (S)-3-Hydroxyhexadecanoyl-CoA; (S)-3-Hydroxytetradecanoyl-CoA; (S)-Hydroxydecanoyl-CoA; (S)-Hydroxyhexanoyl-CoA; (S)-Hydroxyoctanoyl-CoA; 2-(1,2-Epoxy-1,2-dihydrophenyl)acetyl-CoA; 2-Oxepin-2(3H)-ylideneacetyl-CoA; 3-Hydroxybutyryl-CoA; 3-Oxoacyl-CoA; 3-Oxodecanoyl-CoA; 3-Oxododecanoyl-CoA; 3-Oxohexadecanoyl-CoA; 3-Oxohexanoyl-CoA; 3-Oxooctanoyl-CoA; 3-Oxotetradecanoyl-CoA; Acetoacetyl-CoA; Acetyl-CoA; Adenosine monophosphate; Adenosine triphosphate; Aldehyde; Carbon dioxide; Coenzyme A; Crotonoyl-CoA; Decanoyl-CoA (N-C10:0CoA); Glutaryl-CoA; Hexanoyl-CoA; Hydrogen ion; Ketone; Lauroyl-CoA; NAD; NADH; NADP; NADPH; Octanoyl-CoA; Palmitic acid; Palmityl-CoA; Pyrophosphate; Secondary alcohol; Tetradecanoyl-CoA; Vaccenic acid; Water; trans,cis-Lauro-2,6-dienoyl-CoA; trans-2,3-Dehydroacyl-CoA; trans-2-Hexenoyl-CoA